C-X-C chemokine receptor type 4 (gene CXCR4, UniProt P56498, HMDBP13774); also called CXC-R4, CXCR-4, Fusin, Leukocyte-derived seven transmembrane domain receptor, Stromal cell-derived factor 1 receptor, LESTR, SDF-1 receptor

Organism: Felis catus
Specific function: Receptor for the C-X-C chemokine CXCL12/SDF-1 that transduces a signal by increasing intracellular calcium ion levels and enhancing MAPK1/MAPK3 activation. Involved in the AKT signaling cascade (By similarity). Plays a role in regulation of cell migration, e.g. during wound healing. Acts as a receptor for extracellular ubiquitin; leading to enhanced intracellular calcium ions and reduced cellular cAMP levels. Binds bacterial lipopolysaccharide (LPS) et mediates LPS-induced inflammatory response, including TNF secretion by monocytes (By similarity). Involved in hematopoiesis and in cardiac ventricular septum formation. Also plays an essential role in vascularization of the gastrointestinal tract, probably by regulating vascular branching and/or remodeling processes in endothelial cells. Involved in cerebellar development. In the CNS, could mediate hippocampal-neuron survival (By similarity).
Domains: 7tm_1 (PF00001), CXCR4_N (PF12109)

Associated metabolites:
Lipopolysaccharide

Pathways:
Axon guidance (map04360); Calcium signaling pathway (map04020); Chemokine signaling pathway (map04062); Cytokine-cytokine receptor interaction (map04060); Endocytosis (map04144); Human cytomegalovirus infection (map05163); Human immunodeficiency virus 1 infection (map05170); Intestinal immune network for IgA production (map04672); Leukocyte transendothelial migration (map04670); Regulation of actin cytoskeleton (map04810); Viral protein interaction with cytokine and cytokine receptor (map04061)

Gene Ontology:
Biological process: cellular response to cytokine stimulus; calcium-mediated signaling; cell chemotaxis; neurogenesis; elevation of cytosolic calcium ion concentration; immune response; brain development; CXCL12-activated CXCR4 signaling pathway; viral reproduction
Cellular component: late endosome; lysosome; cell junction; external side of plasma membrane; plasma membrane; early endosome; integral to membrane
Molecular function: C-C chemokine binding; C-C chemokine receptor activity; C-X-C motif chemokine 12 receptor activity

References:
PMID 9261358, PMID 10470253